Pathway figure: Of Sorghum Polyphenols to Prevent and Treat Alzheimer’s Disease: A Review Article
Paper: Potential of Sorghum Polyphenols to Prevent and Treat Alzheimer’s Disease: A Review Article. Nasim Rezaee, et al. Front Aging Neurosci. 2021;13:729949. PMC8527926, F2

Caption: Schematic of Aβ hypothesis. APP is sequentially cleaved via amyloidogenic or non-amyloidogenic pathways. In the non-amyloidogenic pathway, it is cleaved by α-secretase, resulting in the production of the sAPPα. In the amyloidogenic pathway, APP is initially cleaved by β-secretase, then γ-secretase, resulting in the production of Aβ peptides. Abbreviations: APP, amyloid precursor protein; PSEN1, presenilin 1; PSEN2, presenilin 2; Aβ, amyloid beta.
